Candidate Homo sapiens genes, from OCR of the figure and alias matching: IL1B, CXCL8, TNF, TGFB1, TGFB2, TGFB3, NOS1, NOS2, NOS3, IRF6, MMP1, MMP2, MMP3, MMP7, MMP8, MMP9, MMP10, MMP11, MMP12, MMP13, MMP14, MMP15, MMP16, MMP17, MMP19, MMP20, MMP21, MMP23B, MMP24, MMP25, MMP26, MMP27, MMP28, NOTCH1, NOTCH2, NOTCH3, NOTCH4

Caption: Fibroblasts’ pivotal role in the different phases of acute/non-impaired wound healing vs. chronic diabetic wound healing. Fibroblasts in (a) acute/non-impaired wound healing are activated and trans-differentiate into myofibroblasts upon injury responding to hypoxia, after stimulation of the immune system in the inflammation phase by inflammatory cytokines and factors. TGF-β signaling pathway is preferentially activated, regulating the trans-differentiation phase of fibroblasts. Myofibroblasts play a pivotal role in the following phases, secreting additional regulatory growth factors, cytokines and chemokines, stimulating proliferation of additional myofibroblasts, keratinocytes, and endothelial cells, and promoting angiogenesis. Myofibroblasts generate MMPs to break down the old ECM and generate new ECM during the remodeling phase and dedifferentiate into fibroblasts for clearance by macrophage phagocytosis. Fibroblasts in (b) chronic diabetic wound healing are impaired by additional ROS, AGEs, and LPSs that overstimulate the immune system, prolonging the inflammatory phase which is further prolonged by preferential activation of Notch signaling that prevents the trans-differentiation of fibroblasts into myofibroblasts. Consecutive phases of proliferation, remodeling, and clearance are consequently altered. AGE: advanced glycation end product; ECM: extracellular matrix; LPSs: lipopolysaccharides. MMPs: matrix metalloproteinases; NOS: nitric oxide synthase; ROS: reactive oxygen species
Paper: Fibroblasts in Diabetic Foot Ulcers. Francesca A. Voza, et al. Int J Mol Sci. 2024 Feb;25(4). PMC10889208, F3
Pathway figure: Fibroblasts’ pivotal role in the different phases of acute/non-impaired wound healing vs
